Dynein-2 complex, light-chain variant 1
Organism: Homo sapiens
Complex Portal accession: CPX-26357
Also called: Cytoskeletal motor complex; Cytoplasmic dynein-2 complex

Multi-protein molecular motor. Dynein-2 is one of three major classes of dynein, which share a conserved motor domain that couples ATP hydrolysis with conformational changes to power movement of cargoes along microtubules within cilia. Dynein-2 is vital for the assembly and powering of retrograde intra-flagellar transport of cargoes from the tip of cilia and flagella to the base for recycling or degradation . Acts as a negative regulator of the Toll-like receptor and IL1R1 (P14778) signalling pathways. Inhibits the MAP3K7 (O43318) induced NF-kappa-B activation pathway. Mutations in dynein's intermediate chains (ICs), light IC and the heavy chain (HC) DYNC2H1 are associated microcephaly, as well as a subset of skeletal-ciliopathies encompassing a wide spectrum of human diseases including primary ciliary dyskinesia and short-rib thoracic dysplasia.

Properties: Roughly over 1MDa, Dynein-2 can be composed of up to 16 copies of at least eight different proteins in humans. Dynein-2 is typically composed of: i) three types of light chains (LC) commonly shared between dyneins, and ii) five components specific to dynein-2, which includes the force-generating motor-domain-containing-HC, DYNC2H1 with a ring of six ATPases associated with diverse cellular activities (AAA+) modules. The other components arise from a pool of one LC-intermediate DYNC2LI1, four LCs DYNLRB1, DYNLL1, DYNLT1, DYNLT2B and two different ICs, DYNC2I1 and DYNC2I2. The Light ICs serve as a major binding interface for cargo-adaptor proteins, the ICs interact with dynactin (CPX-26352) while the LCs are reported to bind to distinct cargo protein subsets to create diversity in cargo-dynein interactions. DYNC2H1 recruits the two intermediate chains (DYNC2I1 and DYNC2I2), which form a dimer via their beta-propeller domains. This results in an asymmetric orientation with one straight and one twisted tail DYN2H1 cytoplasmic tail. 1-3 DYNLL1 dimers bridge the DYNC2I1-DYNC2I2 heterodimer. DYNC2H1’s C-terminal region forms the motor domain, converting the energy from ATP hydrolysis into movement, while the N-terminal forms the tail that binds the other subunits and holds the two heavy chains in a homodimer. DYNC2LI1 binds directly to the tail of each of the two DYNC2H1 and is important for stabilising its structure. The intermediate chain DYNC2I2 is thought to preferentially interact with DYNLL1/2 and DYNLRB1/2, whilst DYNC2I1 preferentially interacts with the DYNLT1/3-DYNLT2B.

Gene Ontology: microtubule motor activity (GO:0003777); intraciliary retrograde transport (GO:0035721); dynein complex (GO:0030286); ATP hydrolysis activity (GO:0016887); cilium (GO:0005929)

Components:
- DYNLL1 (Dynein light chain 1, cytoplasmic, UniProt P63167), 6 copies
- DYNLT1 (Dynein light chain Tctex-type 1, UniProt P63172), 1 copy
- DYNC2H1 (Cytoplasmic dynein 2 heavy chain 1, UniProt Q8NCM8), 2 copies
- DYNC2LI1 (Cytoplasmic dynein 2 light intermediate chain 1, UniProt Q8TCX1), 2 copies
- DYNC2I1 (Cytoplasmic dynein 2 intermediate chain 1, UniProt Q8WVS4), 1 copy
- DYNLT2B (Dynein light chain Tctex-type protein 2B, UniProt Q8WW35), 1 copy
- DYNC2I2 (Cytoplasmic dynein 2 intermediate chain 2, UniProt Q96EX3), 1 copy
- DYNLRB1 (Dynein light chain roadblock-type 1, UniProt Q9NP97), 2 copies

Reactome: R-HSA-5624940, R-HSA-5625411
PDB structures: 8RGI, 8RGH, 8RGG, 6RLB, 6RLA
EMDB maps: EMD-19133, EMD-19132, EMD-4918, EMD-4917
hu.MAP: huMAP3_04225.1
Evidence: biological system reconstruction evidence based on inference from background scientific knowledge used in manual assertion (ECO:0005547)
References: PMID 30065109, PMID 25470043, PMID 31451806, PMID 38454149, PMID 19521662, PMID 32229580, PMID 35006274, PMID 36973253